Class: protein

Ligands:
- borrelidin (pIC50 9.0; plasmodium falciparum 3d7; Parasite lactate dehydrogenase (pLDH ) assay following 96 hours in culture; PMID 25489076)
- borrelidin (pIC50 8.7; plasmodium falciparum fcr3; Parasite lactate dehydrogenase (pLDH ) assay; PMID 14563165)
- borrelidin (pIC50 8.9; plasmodium falciparum 3d7; Parasite lactate dehydrogenase (pLDH ) assay following 48 hours in culture; PMID 25489076)
- borrelidin (pIC50 8.7; plasmodium falciparum k1; Parasite lactate dehydrogenase (pLDH ) assay.; PMID 14563165)

Target: Plasmodium falciparum threonyl-tRNA synthetase
Family: Aminoacyl-tRNA synthetases